MNXR113754: (2E,6E)-farnesol:NAD+ 1-oxidoreductase

Reaction: NADH (MNXM10) + (2E,6E)-farnesal (MNXM1368735) + H(+) (MNXM1) = (2E,6E)-farnesol (MNXM727075) + NAD(+) (MNXM8)
Mass and charge balanced.
Compounds:
- NADH (MNXM10; chebi:57945), C21H27N7O14P2, charge -2, SMILES NC(=O)C1=CN([C@@H]2O[C@H](COP(=O)([O-])OP(=O)([O-])OC[C@H]3O[C@@H](N4C=NC5=C4N=CN=C5N)[C@H](O)[C@@H]3O)[C@@H](O)[C@H]2O)C=CC1
- (2E,6E)-farnesal (MNXM1368735; chebi:15894), C15H24O, charge 0, SMILES CC(C)=CCC/C(C)=C/CC/C(C)=C/C=O
- H(+) (MNXM1; mnx:PROTON), H, charge 1, SMILES [H+]
- (2E,6E)-farnesol (MNXM727075; chebi:16619), C15H26O, charge 0, SMILES CC(C)=CCC/C(C)=C/CC/C(C)=C/CO
- NAD(+) (MNXM8; chebi:57540), C21H26N7O14P2, charge -1, SMILES NC(=O)C1=CC=C[N+]([C@@H]2O[C@H](COP(=O)([O-])OP(=O)([O-])OC[C@H]3O[C@@H](N4C=NC5=C4N=CN=C5N)[C@H](O)[C@@H]3O)[C@@H](O)[C@H]2O)=C1
EC numbers: 1.1.1.354 (farnesol dehydrogenase (NAD(+))); 1.1.1.71 (alcohol dehydrogenase [NAD(P)(+)])

The same reaction in each source database:
- KEGG R10412 ((2E,6E)-farnesol:NAD+ 1-oxidoreductase): (2E,6E)-Farnesol + NAD+ <=> 2-trans,6-trans-Farnesal + NADH + H+
- MetaCyc RXN-13748: (2E,6E)-farnesol + NAD+ = (2E,6E)-farnesal + NADH + H+
- Rhea 37167: (2E,6E)-farnesol + NAD(+) = (2E,6E)-farnesal + NADH + H(+)
- ModelSEED rxn35719 (alcohol dehydrogenase [NAD(P)+]; (2E,6E)-farnesol:NAD+ 1-oxidoreductase; ALCOHOL-DEHYDROGENASE-NADP+-RXN.c.metaexp.2-TRANS6-TRANS-FARNESAL_2-TRANS6-TRANS-FARNESOL_NAD_NADH; alcohol dehydrogenase [NAD(P)]; alcohol:NAD(P)+ oxidoreductase; aldehyde reductase (NADPH/NADH); retinal reductase): NAD + 2-trans,6-trans-Farnesol = NADH + H+ + 2-trans,6-trans-Farnesal
